MNXR203632: reaction in the MetaNetX namespace

Reaction: reduced [NADPH--hemoprotein reductase] + isomotiol + O2 = oxidized [NADPH--hemoprotein reductase] + 19beta-hydroxyisomotiol + H2O
Not balanced or not checked.

The same reaction in each source database:
- Rhea 82759: isomotiol + reduced [NADPH--hemoprotein reductase] + O2 = 19beta-hydroxyisomotiol + oxidized [NADPH--hemoprotein reductase] + H2O + H(+)
